Pathway figure: Human and yeast peroxisomal Beta-oxidation pathways
Paper: Reconstitution of human peroxisomal β-oxidation in yeast. Barbara Knoblach, et al. FEMS Yeast Res. 2018 Dec;18(8):foy092. PMC6125039, F1
Text mining of the figure suggests these Homo sapiens genes: AMACR, PHYH, ACOX1, ACOX2, HACL1, CAT, GNPAT, FAR1, ACAA1, POT1, AGPS, BAAT, AGT, ABCD1, ABCD2

Caption: Human and yeast peroxisomal β-oxidation pathways. The human peroxisomal β-oxidation pathway for the degradation of straight-chain fatty acids is encoded by the ACOX1 (encoding acyl-CoA oxidase), MFE2 (encoding multifunctional enzyme) and ACAA1 (encoding 3-ketoacyl-CoA thiolase) genes (pink boxes, black font). These genes were transplanted into the yeast system at their corresponding yeast gene loci POX1, FOX2 and POT1, respectively. Human peroxisomes contain additional pathways for α-oxidation of branched chain fatty acids, plasmalogen synthesis, bile acid synthesis and glyoxylate detoxification. Additional pathways that were not investigated in this study are presented in semitransparent color. Modified from Waterham, Ferdinandusse and Wanders ().
